alpha-naphthyl isocyanate
Rattus norvegicus, Comparative Toxicogenomics Database, MeSH C061621

Alpha-naphthyl isocyanate results in decreased expression of mRNA:
- Ctss, Gclc, Gsta5, Psmb9, RT1-Bb, RT1-Da (PMID 17202759)

Alpha-naphthyl isocyanate affects the expression of protein:
- Apoe, Eno1, Hpx, Mdh1, Tf (PMID 16099942)

Alpha-naphthyl isocyanate results in increased expression of mRNA:
- Cxcl10, Cyp1a1 (PMID 17202759)
